POM121C (Homo sapiens): relations recorded in Comparative Toxicogenomics Database
Gene-to-gene relations here were derived automatically, often by joining two papers through a shared chemical. They need not mean that one gene acts on the other.

POM121C has its state changed by OGA.
POM121C is affected by 17beta-estradiol [PMID 23019147]; FR900359 [PMID 37730182]; Resveratrol [PMID 23557933]; aristolochic acid A [PMID 33212167]; benzo[a]pyrene [PMID 27901495]; cadmium atom [PMID 35301059]; caffeine [PMID 35688186]; coumarin [PMID 35688186]; dicrotophos [PMID 28302478]; enzyme inhibitor [PMID 23301498]; quercetin [PMID 35688186].